Reaction: NADH (MNXM10) + H(+) (MNXM1) + octane (MNXM5860) + O2 (MNXM735438) = octan-1-ol (MNXM2410) + NAD(+) (MNXM8) + H2O (WATER)
Mass and charge balanced.
Compounds:
- NADH (MNXM10; chebi:57945), C21H27N7O14P2, charge -2, SMILES NC(=O)C1=CN([C@@H]2O[C@H](COP(=O)([O-])OP(=O)([O-])OC[C@H]3O[C@@H](N4C=NC5=C4N=CN=C5N)[C@H](O)[C@@H]3O)[C@@H](O)[C@H]2O)C=CC1
- H(+) (MNXM1; mnx:PROTON), H, charge 1, SMILES [H+]
- octane (MNXM5860; chebi:17590), C8H18, charge 0, SMILES CCCCCCCC
- O2 (MNXM735438; chebi:15379), O2, charge 0, SMILES O=O
- octan-1-ol (MNXM2410; chebi:16188), C8H18O, charge 0, SMILES CCCCCCCCO
- NAD(+) (MNXM8; chebi:57540), C21H26N7O14P2, charge -1, SMILES NC(=O)C1=CC=C[N+]([C@@H]2O[C@H](COP(=O)([O-])OP(=O)([O-])OC[C@H]3O[C@@H](N4C=NC5=C4N=CN=C5N)[C@H](O)[C@@H]3O)[C@@H](O)[C@H]2O)=C1
- H2O (WATER; mnx:WATER), H2O, charge 0, SMILES [H]O[H]

The same reaction in each source database:
- ModelSEED: NADH + O2 + H+ + Octane = H2O + NAD + 1-Octanol

Names: octane-1 monooxygenase; ALKANE-1-MONOOXYGENASE-RXN

Source identifiers: ModelSEED rxn12233
MetaNetX MNXR136828
